Organism: Homo sapiens
Assembly: Heterododecamer

Components:
- DYNC1I1 (Cytoplasmic dynein 1 intermediate chain 1, UniProt O14576), 2 copies
- DYNLT1 (Dynein light chain Tctex-type 1, UniProt P63172), 2 copies
- DYNC1H1 (Cytoplasmic dynein 1 heavy chain 1, UniProt Q14204), 2 copies
- DYNLL2 (Dynein light chain 2, cytoplasmic, UniProt Q96FJ2), 2 copies
- DYNLRB1 (Dynein light chain roadblock-type 1, UniProt Q9NP97), 2 copies
- DYNC1LI1 (Cytoplasmic dynein 1 light intermediate chain 1, UniProt Q9Y6G9), 2 copies

Disease: CHARCOT-MARIE-TOOTH DISEASE, AXONAL, TYPE 2O [MIM:614228; MONDO:0018993]: An axonal form of Charcot-Marie-Tooth disease, a disorder of the peripheral nervous system, characterized by progressive weakness and atrophy, initially of the peroneal muscles and later of the distal muscles of the arms. Charcot-Marie-Tooth disease is classified in two main groups on the basis of electrophysiologic properties and histopathology: primary peripheral demyelinating neuropathies (designated CMT1 when they are dominantly inherited) and primary peripheral axonal neuropathies (CMT2). Neuropathies of the CMT2 group are characterized by signs of axonal degeneration in the absence of obvious myelin alterations, normal or slightly reduced nerve conduction velocities, and progressive distal muscle weakness and atrophy.
PDB structures: 5OWO, 6F1V
Evidence: biological system reconstruction evidence based on paralogy evidence used in manual assertion (ECO:0005546)
References: PMID 19229290, PMID 24986880, PMID 33957056, PMID 30016153, PMID 35006274, PMID 36973253

Complex: Dynein-1 complex, variant 10
Complex Portal accession: CPX-26379

Multi-protein molecular motor. Dynein-1 is one of three major classes of dynein, which share a conserved motor domain that couples ATP hydrolysis with conformational changes to power intracellular retrograde movement of cargoes including vesicles and organelles along microtubules within the cytoplasm. Depletion of DYNC1LI1 present in this complex is thought to reduce dynein-1 binding to spindle assembly checkpoint proteins which ensure correct orientation of sister chromatids needed for the proper segregation during anaphase. Mutations in DYNC1H1 have been implicated in neurological disorders including an axonal form of Charcot-Marie-Tooth disease.

Properties: Roughly around 1.4MDa, Dynein-1 is composed of 12 copies of six different proteins in humans. Dynein-1 is typically composed of three types of light chains (LC) commonly shared between dyneins, and three chains specific to dynein-1, which includes the force-generating motor-domain-containing heavy chains DYNC1H1 with a ring of six ATPases associated with diverse cellular activities (AAA+) modules. The other components arise from a pool of two LC-intermediates, DYNC1LI1/2, four LCs DYNLRB1/2, DYNLL1/2, DYNLT1/3, and two different intermediate chains (ICs), DYNC1I1 and DYNC1I2. The Light ICs serve as a major binding interface for cargo-adaptor proteins, the ICs interact with dynactin (CPX-26352) while the LCs are reported to bind to distinct cargo protein subsets to create diversity in cargo-dynein interactions.

Gene Ontology: cytoskeletal motor activity (GO:0003774); microtubule binding (GO:0008017); cytoplasmic dynein complex (GO:0005868); positive regulation of intracellular transport (GO:0032388); positive regulation of mitotic cell cycle spindle assembly checkpoint (GO:0090267)